Relations of Homo sapiens LINC02340 in Comparative Toxicogenomics Database, through Pathway Commons

LINC02340 is affected by S-(1,2-dichlorovinyl)-L-cysteine [PMID 35811015]; acrylamide [PMID 32763439]; aristolochic acid A [PMID 33212167]; lipopolysaccharide [PMID 35811015].